NDRG4 (Homo sapiens): relations recorded in Comparative Toxicogenomics Database
Pathway Commons computed the links between genes from records about chemicals. Many just mean that two genes share a chemical or a treatment in the cited papers.

NDRG4 has its expression controlled by ESR2 [PMID 19059307]; INS [PMID 28628672]; NOG [PMID 27188386]; TGFB1 [PMID 30165855].
NDRG4 is affected by 17beta-estradiol [PMID 30165855]; 2,3,7,8-tetrachlorodibenzodioxine [PMID 19759094, 20106945, 21632981, 26238291, 32109520]; 2-methylcholine [PMID 21179406]; 3-isobutyl-1-methyl-7H-xanthine [PMID 28628672]; 4,4'-sulfonyldiphenol [PMID 31601247]; 5-aza-2'-deoxycytidine [PMID 23300844]; Arsenic Trioxide [PMID 22521957]; BKM120 [PMID 36139627]; CGP 52608 [PMID 28238834]; N(alpha)-methyl-L-tryptophan [PMID 31054353]; acrylamide [PMID 32763439]; aflatoxin B1 [PMID 27153756]; all-trans-retinoic acid [PMID 23830798]; aristolochic acid A [PMID 33212167]; arsenite(3-) [PMID 23744399]; benzo[a]pyrene [PMID 20106945, 21632981, 26238291, 27901495]; benzo[a]pyrene diol epoxide I [PMID 26238291]; benzo[e]pyrene [PMID 30157460]; bisphenol A [PMID 28628672]; cadmium atom [PMID 35301059]; cisplatin [PMID 23300844, 27392435]; cobalt dichloride [PMID 17553155]; cyclosporin A [PMID 25562108, 27989131]; dexamethasone [PMID 28628672]; disodium selenite [PMID 18175754].
NDRG4 is affected by dorsomorphin [PMID 27188386]; doxorubicin [PMID 25896364, 29803840]; indometacin [PMID 28628672]; lead(0) [PMID 28903495]; methapyrilene [PMID 30157460]; nickel atom [PMID 24768652, 25583101]; perfluorohexanesulfonic acid [PMID 25812627]; perfluorononanoic acid [PMID 25812627]; propanal [PMID 26079696]; raloxifene hydrochloride [PMID 19059307]; silicon dioxide [PMID 25351596, 29203145]; sodium arsenite [PMID 29301061]; sotorasib [PMID 36139627]; sunitinib [PMID 31533062]; tamoxifen [PMID 19059307]; taurine [PMID 23744399]; tert-butyl hydroperoxide [PMID 15336504]; trametinib [PMID 36139627]; uranium atom [PMID 15672453]; valproic acid [PMID 17963808, 23179753, 24383497, 24935251, 25979313, 26272509 and 3 more]; zoledronic acid [PMID 24714768].
NDRG4 is in a complex with RORA.